Organism: Homo sapiens

Regulation collected from pathway and interaction resources:
1. Signalling regulators without a cited paper, each inhibits [this gene product]: CSNK2A1, GSK3B, MAPK8, NEFH, NEFL, NEFM, PDCD1, SNCA, SPATA2 [KEGG]
2. Small molecules without a cited paper, each acts on [this gene product]: 126941, 31703, 3385, 3690, 60750 [CancerDrugsDB]
3. Binding partners, no direction known: BICDL2 [HuRI, IntAct; PMID 25416956, 31515488]; KIF5B [HINT, HPRD; PMID 26496610, 33961781, 35271311, 10491391]; TSNAX [HINT, HuRI, IntAct; PMID 33961781, 25416956, 32296183]; YWHAE [HINT, IntAct; PMID 33961781, 35271311, 36931259]; YWHAG [HINT, HPRD, IntAct, SPIKE; PMID 33961781, 36931259, 15324660, 17353931]; YWHAH [HINT, HPRD, Lit-BM-17; PMID 11969417, 33961781, 17979178]; YWHAZ [HINT, IntAct, SPIKE; PMID 15161933, 33961781, 35271311]

Intercellular roles and location: intracellular

Target: KLC3
Identifier: Q6P597
Protein name: Kinesin light chain 3